Increase, Fat mass leads to Increase, body mass index
Key event relationship 3546, AOP-Wiki
Upstream event: Increase, Fat mass
Downstream event: Increase, body mass index

Part of:
- Mineralocorticoid Receptor Activation Leading to Increased Body Mass Index (AOP 580)